FRMPD2
Organism: Homo sapiens
Identifier: Q68DX3
Protein name: FERM and PDZ domain-containing protein 2

Regulation collected from pathway and interaction resources:
- E2F4 (Transcription factor E2F4) regulates transcription of FRMPD2 [HTRIdb; PMID 17531812]

Intercellular roles and location: intracellular, intracellular intercellular related, plasma membrane, tight junction